Pathway figure: Directed evolution of the nonribosomal peptide synthetase AdmK.Notes: Andrimid is biosynthesized by a hybrid nonribosomal peptide synthetase/polyketide synthase pathway
Paper: Recent advances in combinatorial biosynthesis for drug discovery. Huihua Sun, et al. Drug Des Devel Ther. 2015;9:823-833. PMC4334309, F2
Text mining of the figure suggests these Homo sapiens genes: ADM, TG, HLA-DRB1

Caption: Directed evolution of the nonribosomal peptide synthetase AdmK.Notes: Andrimid is biosynthesized by a hybrid nonribosomal peptide synthetase/polyketide synthase pathway. AdmK is responsible for valine incorporation and was targeted for directed evolution. AdmK was deleted from the chromosome of the native producer, Pantoea agglomerans, followed by the transformation with a library of AdmK mutants. Four compounds were identified using the high-throughput multiplexed LC-MS/MS screening method and were assayed for bioactivity by agar overlay. Compound 5, 6, and 7 are new andrimid derivatives and compound 4 has been reported previously.Abbreviations: KS, ketosynthase; CLF, chain length factor; DH, dehydrogenase; KR, ketoreductase; T, thiolation; TG, transglutaminase; A, adenylation; Mut, aminomutase; C, condensation; TE, thioesterase. 1 andrimid, 4 isoleucine-andrimid, 5 leucine-andrimid, 6 alanine-andrimid, 7 phenylalanine-andrimid; LC-MS/MS, liquid chromatography–tandem mass spectrometry.
